MNXR193446: reaction in the MetaNetX namespace

Reaction: a [protein]-L-histidyl-(5')phosphonato-AACA-[mRNA] + H2O = a 5'-triphospho-AACA-[mRNA] + Protein histidine
Not balanced or not checked.
Compounds:
- a [protein]-L-histidyl-(5')phosphonato-AACA-[mRNA] (MNXM1134672; metacycM:Protein-His-pppAACA-mRNAs), C45H50N21O34P7*3, charge -7, SMILES [*]N[C@@H](CC1=CN(P(=O)([O-])OP(=O)([O-])OP(=O)([O-])OC[C@H]2O[C@@H](N3C=NC4=C(N)N=CN=C43)[C@H](O)[C@@H]2OP(=O)([O-])OC[C@H]2O[C@@H](N3C=NC4=C(N)N=CN=C43)[C@H](O)[C@@H]2OP(=O)([O-])OC[C@H]2O[C@@H](N3C=CC(N)=NC3=O)[C@H](O)[C@@H]2OP(=O)([O-])OC[C@H]2O[C@@H](N3C=NC4=C(N)N=CN=C43)[C@H](O)[C@@H]2OP([*])(=O)[O-])C=N1)C([*])=O
- H2O (WATER; mnx:WATER), H2O, charge 0, SMILES [H]O[H]
- a 5'-triphospho-AACA-[mRNA] (MNXM1134938; metacycM:pppAACA-mRNAs), C39H44N18O34P7*, charge -8, SMILES [*]P(=O)([O-])O[C@H]1[C@@H](O)[C@H](N2C=NC3=C(N)N=CN=C32)O[C@@H]1COP(=O)([O-])O[C@H]1[C@@H](O)[C@H](N2C=CC(N)=NC2=O)O[C@@H]1COP(=O)([O-])O[C@H]1[C@@H](O)[C@H](N2C=NC3=C(N)N=CN=C32)O[C@@H]1COP(=O)([O-])O[C@H]1[C@@H](O)[C@H](N2C=NC3=C(N)N=CN=C32)O[C@@H]1COP(=O)([O-])OP(=O)([O-])OP(=O)([O-])[O-]
- Protein histidine (MNXM3704; keggC:C00615), C7H8N4O2*2, charge 0, SMILES [*]NC(=O)[C@H](CC1=CNC=N1)NC([*])=O

The same reaction in each source database:
- MetaCyc RXN-21824: a [protein]-L-histidine + a 5'-triphospho-AACA-[mRNA] + H+ => a [protein]-L-histidyl-(5')phosphonato-AACA-[mRNA] + H2O
